Reaction class: C1b-C1x:S0+*-*+C1z:C1b-C1x; C1c-C1z:*-C1x:C1b+C6a+N1a-C1x+C6a+N1a
KEGG reaction class RC01124 (atom-type changes at the reaction centre, the different atoms and the matched atoms)

## Substrate-product pairs
* S-Adenosyl-L-methionine / 1-Aminocyclopropane-1-carboxylate

## Reactions
* S-Adenosyl-L-methionine <=> 1-Aminocyclopropane-1-carboxylate + 5'-Methylthioadenosine (R00179)

## Pathways
* Cysteine and methionine metabolism (rn00270)
* Metabolic pathways (rn01100)
* Biosynthesis of secondary metabolites (rn01110)

## Orthologs
* 1-aminocyclopropane-1-carboxylate synthase [EC:4.4.1.14] (K01762)
* 1-aminocyclopropane-1-carboxylate synthase 1/2/6 [EC:4.4.1.14] (K20772)
